Candidate Homo sapiens genes, from OCR of the figure and alias matching: AIP, AURKAIP1, SRC, FGR, FYN, YES1, NFKB1, TPT1, CDK5R1, PTGES3, TMED10, TMED10P1, H3P17, AHR, HSP90AA1, HSP90B1, TRAP1, HSP90AB1, ARNT, MIA3, CTSK, NFATC1, ACP5, DCSTAMP, ATP6V0D2

Caption: Figure
Paper: StemRegenin 1 attenuates the RANKL-induced osteoclastogenesis via inhibiting AhR-c-src-NF-κB/p-ERK MAPK-NFATc1 signaling pathway. Shengji Zhou, et al. iScience. 2024 May 17;27(5):109682. PMC11039397, GA1
Pathway figure: StemRegenin 1 attenuates the RANKL-induced osteoclastogenesis via inhibiting AhR-c-src-NFKB/p-ERK MAPK-NFATc1 signaling pathway
